glycine betaine biosynthesis IV (from glycine)

Organisms with evidence: Aphanothece halophytica, Halorhodospira halochloris, Actinopolyspora halophila
Source: MetaCyc

Reactions in order:
1. S-adenosyl-L-methionine + glycine => H+ + S-adenosyl-L-homocysteine + sarcosine (EC 2.1.1.20; GLYCINE-N-METHYLTRANSFERASE-RXN)
   enzyme: glycine-sarcosine methyltransferase, gene not recorded
   enzyme: glycine-sarcosine methyltransferase [Aphanothece halophytica], encoded by AB094497 (Q83WC4); inhibited by chloride, N,N-dimethylglycine, S-adenosyl-L-homocysteine, acetate
   enzyme: glycine methyltransferase, gene not recorded (protein GSDMT monomer)
   enzyme: glycine-sarcosine methyltransferase [Halorhodospira halochloris], encoded by AF216281 (Q9KJ22); inhibited by S-adenosyl-L-homocysteine, p-chloromercuribenzoate
   enzyme: glycine-sarcosine methyltransferase [Actinopolyspora halophila], encoded by AF216283
2. S-adenosyl-L-methionine + sarcosine => H+ + S-adenosyl-L-homocysteine + N,N-dimethylglycine (EC 2.1.1.162; RXN-9679)
   enzyme: sarcosine-dimethylglycine methyltransferase [Aphanothece halophytica], encoded by AB094497 (Q83WC4); inhibited by S-adenosyl-L-homocysteine, acetate, N,N-dimethylglycine
   enzyme: sarcosine methyltransferase, gene not recorded (protein GSDMT monomer)
   enzyme: sarcosine-dimethylglycine methyltransferase [Halorhodospira halochloris], encoded by AF216282 (Q9KJ21)
   enzyme: sarcosine-dimethylglycine methyltransferase [Halorhodospira halochloris], encoded by AF216281 (Q9KJ22); inhibited by S-adenosyl-L-homocysteine, p-chloromercuribenzoate
   enzyme: sarcosine-dimethylglycine methyltransferase [Actinopolyspora halophila], encoded by Q9KJ20
   enzyme: sarcosine N-methyltransferase [Actinopolyspora halophila], encoded by AF216283
3. S-adenosyl-L-methionine + N,N-dimethylglycine => H+ + S-adenosyl-L-homocysteine + glycine betaine (EC 2.1.1.161; RXN-9680)
   enzyme: dimethylglycine-betaine methyltransferase, gene not recorded; inhibited by potassium chloride, n-butylate, S-adenosyl-L-homocysteine
   enzyme: N,N-dimethylglycine methyltransferase, gene not recorded (protein GSDMT monomer)
   enzyme: dimethylglycine-betaine methyltransferase [Actinopolyspora halophila], encoded by Q9KJ20, AF216283
   enzyme: dimethylglycine-betaine methyltransferase [Halorhodospira halochloris], encoded by AF216282 (Q9KJ21)
   enzyme: dimethylglycine-betaine methyltransferase [Aphanothece halophytica], encoded by AB094498

Genes (6): AB094497, AF216281, AF216283, AF216282, Q9KJ20, AB094498

Identifier: P541-PWY
Synonyms: betaine biosynthesis from glycine
Pathway class: Betaine Biosynthesis
Expected taxonomic range: Bacteria; Archaea
